Pathway: N(7)-methylguanine-tRNA biosynthesis
Organism: Synechococcus sp. (strain CC9605)

Class: tRNA modification

Member: tRNA (guanine-N(7)-)-methyltransferase, gene trmB (Syncc9605_0280), UniProt Q3AMX6, EC 2.1.1.33
  guanosine(46) in tRNA + S-adenosyl-L-methionine = N(7)-methylguanosine(46) in tRNA + S-adenosyl-L-homocysteine [RHEA:42708]
  Evidence for the pathway: by sequence model
